# The Uncharacterized 12 TMS Transmembrane Protein (U12TP) Family (TC 9.B.425)

Transporter Classification Database family. Class 9: Incompletely Characterized Transport Systems; subclass 9.B: Putative transport proteins. 2 transport systems.

9.B.425.1.1  Uncharacterized protein of 941 aas and 11 or 12 TMSs in a 1 + 4 or 5 +1 + 2 or 3 + 2 TMS arrangement in its N-terminal 500 aas followed by a large (~400aa) hydrophilic domain.
Example: UP of Candidatus Peribacter riflensis (groundwater metagenome)
Protein: ALM13874.1 - hypothetical protein PeribacterD2_0070 - Candidatus Peribacter riflensis - 11 TMS

9.B.425.1.2  Uncharacterized protein of 632 aas, having the full hydrophobic domain of 9.B.425.1.1 but lacking the C-terminal hydrophilic domain. It probably has 12 TMSs in a 2 + 1 + 5 + 2 + 2 TMS arrangement.
Example: UP of candidate division WS6 bacterium OLB20 (bioreactor metagenome)
Protein: KXK27017.1 - hypothetical protein TR69_WS6001001043 - candidate division WS6 bacterium OLB20 - 11 TMS